Metabolic pathway of C
Improvement of the Redox Balance Increases l-Valine Production by Corynebacterium glutamicum under Oxygen Deprivation Conditions. Satoshi Hasegawa, et al. Appl Environ Microbiol. 2012 Feb;78(3):865-875. PMC3264131, F1

Metabolic pathway of C. glutamicum under oxygen deprivation conditions (bold arrows, predominant flow) and the biosynthetic pathway of l-valine. GAPDH, glyceraldehyde-3-phosphate dehydrogenase; PEPC, phosphoenolpyruvate carboxylase; PEPCK, phosphoenolpyruvate carboxykinase; PC, pyruvate carboxylase; OD, oxaloacetate decarboxylase; MDH, malate dehydrogenase; SDH, succinate dehydrogenase; MQ, menaquinone; NDH, NADH dehydrogenase; LDH, lactate dehydrogenase; AHAS, acetohydroxy acid synthase; AHAIR, acetohydroxy acid isomeroreductase (AHAIR*, NAD-preferring mutant); DHAD, dihydroxy acid dehydratase; TA, transaminase B; LeuDH, leucine dehydrogenase (L. sphaericus).

Automatic matches of the figure's words to Homo sapiens gene names (unchecked): GAPDH, PEPC, PC
